ADGRD1-AS1 (Homo sapiens): relations recorded in Comparative Toxicogenomics Database

ADGRD1-AS1 is affected by triclosan [PMID 30510588].